Reaction: NADH + (4S)-limonene + H(+) + O2 = (-)-(1R,4S)-limonene-1,2- epoxide + NAD(+) + H2O
Mass and charge balanced.

The same reaction in each source database:
- ModelSEED: NADH + O2 + H+ + Limonene = H2O + NAD + (-)-(1R,4S)-limonene-1,2- epoxide

Names: limonene,NAD(P)H:oxygen oxidoreductase; RXN-9409.c.metaexp.CPD-10142_NAD_NADH; limonene 1,2-monooxygenase
EC numbers: 1.14.13.107 (limonene 1,2-monooxygenase)
Source identifiers: ModelSEED rxn37419
MetaNetX MNXR182345
